Organism: Saccharomyces cerevisiae S288C
Source: YeastCyc 27.5

Steps:
1. methylglyoxal + glutathione <=> (R)-S-lactoylglutathione (EC 4.4.1.5)
   enzyme: glyoxalase I, encoded by GLO1 (YML004C); activated by Zn2+ (allosteric); Km methylglyoxal 530 µM; evidence: experimental, PMID 393249, 11050082
2. (R)-S-lactoylglutathione + H2O => H+ + glutathione + (R)-lactate (EC 3.1.2.6)
   enzyme: glyoxylase-II, encoded by GLO4 (YOR040W)
   enzyme: glyoxalase II (cytoplasmic), encoded by GLO2 (YDR272W); activated by Zn2+ (allosteric); Km (R)-S-lactoylglutathione 94 µM; evidence: experimental, PMID 10600466
3. (R)-lactate + 2 oxidized c-type cytochrome => pyruvate + 2 reduced c-type cytochrome + 2 H+ (EC 1.1.2.4)
   enzyme: D-lactate dehydrogenase (cytochrome), encoded by DLD3 (YEL071W)
   enzyme: D-lactate ferricytochrome c oxidoreductase, encoded by DLD1 (YDL174C)

Genes (6): GLO1, GLO4, GLO2, DLD3, DLD1, DLD2

The pathway described above is: methylglyoxal degradation VIII

Identifier: PWY-5386-1
Synonyms: glyoxalase pathway; methylglyoxal catabolism
Pathway class: Aldehyde Degradation; Methylglyoxal Detoxification
Evidence: computational, experimental
References: PMID 8824231, 9261170

Summary:
Methylglyoxal is toxic compound that is formed as a by-product of glycolysis from triose phosphates through the action of triose-phosphate isomerase. One route by which methylglyoxal can be catabolized is a glyoxalase system in which methylglyoxal is condensed with glutathione to give S-D-lactoylglutathione by the action of glyoxalase I (GLO1) [PMID 8824231], and the glutathione thiolester is then hydrolyzed to lactic acid and glutathione by glyoxalase II (GLO2 and GLO4) [PMID 9261170]. The GLO2 gene is expressed on both glucose and glycerol and the active Glo2p protein is localized in the cytoplasm. The GLO4 gene is only active on glycerol and the active Glo4p is localized in the mitochondrial matrix [PMID 9261170]. Deletion of either GLO1 or GLO2 and GLO4 results in increased sensitivity to exogenous methylglyoxal [PMID 8824231][PMID 9261170].
